ATR1 (SGD:S000004584)
GO-CAM causal activity model. Organism: Saccharomyces cerevisiae S288C.

Annotated activities:
- ATR1 has borate efflux transmembrane transporter activity [PMID 19414602]
- ATR1 acts in borate transport [PMID 19414602]
Other statements:
- ATR1 (located in cell periphery) [PMID 26928762]
- ATR1 (located in plasma membrane) [PMID 19414602]
- ATR1 (located in vacuole) [PMID 19414602]